MNXR194499: reaction in the MetaNetX namespace

Reaction: 2 oxidized [2Fe-2S]-[ferredoxin] (MNXM1089881) + 3-(3-chloro-4-methylphenyl)-1-methylurea (MNXM1120443) + formaldehyde (MNXM1364673) + H2O (WATER) = 2 reduced [2Fe-2S]-[ferredoxin] (MNXM1089882) + chlorotoluron (MNXM46494) + O2 (MNXM735438)
Not balanced or not checked.
Compounds:
- oxidized [2Fe-2S]-[ferredoxin] (MNXM1089881; rheaG:10000)
- 3-(3-chloro-4-methylphenyl)-1-methylurea (MNXM1120443; chebi:157701), C9H11ClN2O, charge 0, SMILES CNC(=O)NC1=CC(Cl)=C(C)C=C1
- formaldehyde (MNXM1364673; chebi:16842), CH2O, charge 0, SMILES [H]C([H])=O
- H2O (WATER; mnx:WATER), H2O, charge 0, SMILES [H]O[H]
- reduced [2Fe-2S]-[ferredoxin] (MNXM1089882; rheaG:10001)
- chlorotoluron (MNXM46494; chebi:81981), C10H13ClN2O, charge 0, SMILES CC1=C(Cl)C=C(NC(=O)N(C)C)C=C1
- O2 (MNXM735438; chebi:15379), O2, charge 0, SMILES O=O

The same reaction in each source database:
- Rhea 65776: chlorotoluron + 2 reduced [2Fe-2S]-[ferredoxin] + O2 + 2 H(+) = 3-(3-chloro-4-methylphenyl)-1-methylurea + formaldehyde + 2 oxidized [2Fe-2S]-[ferredoxin] + H2O
